Organism: Homo sapiens
Source: CORUM
Purification: anti tag coimmunoprecipitation
Reference: PMID 17409098

Subunits (8):
- CCNE1 (cyclin E1): G1/S-specific cyclin-E1
- CDK2 (cyclin dependent kinase 2): Cyclin-dependent kinase 2
- CDKN1B (cyclin dependent kinase inhibitor 1B): Cyclin-dependent kinase inhibitor 1B
- CKS1B (CDC28 protein kinase regulatory subunit 1B): Cyclin-dependent kinases regulatory subunit 1
- CUL1 (cullin 1): Cullin-1
- RBX1 (ring-box 1): E3 ubiquitin-protein ligase RBX1
- SKP1 (S-phase kinase associated protein 1): S-phase kinase-associated protein 1
- SKP2 (S-phase kinase associated protein 2): S-phase kinase-associated protein 2

Complex: p27-cyclinE-Cdk2 - Ubiquitin E3 ligase (SKP1A, SKP2, CUL1, CKS1B, RBX1) complex
p27, an important cell cycle regulator, blocks the G1/S transition in cells by binding and inhibiting Cdk2/cyclin A and Cdk2/cyclin E complexes. Ubiquitination and subsequent degradation play a critical role in regulating the levels of p27 during cell cycle progression.
Functions: mitotic cell cycle; protein phosphorylation; ubiquitin-dependent protein catabolic process; protein ubiquitination
Disease: Overexpression of p27 in certain cancer cells prevents DNA replication and tumor formation in nude mice, whereas the loss of p27 has been reported in many human cancers and predicts a poor prognosis in breast, prostate, colon, gastric, lung, and esophageal cancers. In several types of cancers, there is a strong correlation between the loss of p27 and induction of Skp2, a subunit of the SCFSkp2/Cks1 (Skp1, Cul1, Roc1, Skp2, Cks1 complex) ubiquitin E3 ligase that targets p27 for ubiquitination and degradation.
